TGF-beta activated kinase 1/MAP3K7 binding protein 1 (TGF-beta-activated kinase 1 and MAP3K7-binding protein 1, TAB1, UniProt Q15750)

Organism: Homo sapiens

Function
May be an important signaling intermediate between TGFB receptors and MAP3K7/TAK1. May play an important role in mammalian embryogenesis.

Regulation
TGF-beta activated kinase 1/MAP3K7 binding protein 1 activates (+) MEK3-MEK6
TNF receptor-associated factor 6 activates (+) TGF-beta activated kinase 1/MAP3K7 binding protein 1